EEF1A1
Type: protein
Organism: Homo sapiens
Identifier: P68104
Protein name: Elongation factor 1-alpha 1

Curated causal relations that act on it:
USP11 (Ubiquitin carboxyl-terminal hydrolase 11) up-regulates the activity of EEF1A1 by deubiquitination at Lys439 (TVAVGVIkAVDKKAA).
  Evidence (PMID 37973952; Homo sapiens, hepatoma cell): USP11 interacted with and deubiquitinated eEF1A1 on Lys439, thereby inhibiting its ubiquitin-mediated degradation. Subsequently, the elevated expression of eEF1A1 resulted in its binding to SP1, which in turn drove the binding of SP1 to its target HGF gene promoter to increase its transcription

EEF1B complex (complex: EEF1B2, EEF1G, EEF1D) up-regulates the activity of EEF1A1 as a guanine nucleotide exchange factor.
  Evidence (PMID 23699257; Homo sapiens): During protein synthesis, eEF1A binds to and delivers aminoacylated tRNAs (aa-tRNAs) to the elongating ribosome (Fig. 1). GTP bound to eEF1A is hydrolyzed upon codon-anticodon match between an aa-tRNA in the A site of the ribosome and mRNA bound to the ribosome. An inactive eEF1A-GDP moiety leaves the ribosome and must be recycled to eEF1A-GTP before binding another aa-tRNA. This GTP exchange process is the function of the nucleotide exchange factor eEF1B complex, which exchanges GDP for GTP to regenerate active eEF1A.

PRKCB (Protein kinase C beta type) up-regulates the activity of EEF1A1 by phosphorylation at Ser53 (AAEMGKGsFKYAWVL).
  Evidence (PMID 20923971; Mus musculus): PKCβI phosphorylates eEF1A at Ser53.our proteomics exploration of cPKC signaling in the nuclei of C2C12 cells demonstrated that the up-regulation of eEF1A intranuclear content, evoked by insulin, is associated with an increase in the phosphorylation of the Ser53 residue of the protein.

Ternatin (chemical) down-regulates the activity of EEF1A1 by chemical inhibition.
  Evidence (PMID 26651998; Homo sapiens, HCT-116 cell): Ternatins inhibit protein synthesis with potencies that correlate with their ability to block cell proliferation, and photo-ternatin 5 identified eEF1A as aplausible target.

BRAF (Serine/threonine-protein kinase B-raf) destabilizes EEF1A1 by phosphorylation at Ser21 (GHVDSGKsTTTGHLI), Thr88 (ETSKYYVtIIDAPGH).
  Evidence (PMID 22378069; in vitro): Mass spectrometry identified in vitro S21 and T88 as phosphorylation sites mediated by B-Raf but not C-Raf on eEF1A1 whereas S21 was phosphorylated on eEF1A2 by both B- and C-Raf.

TGFBR1 (TGF-beta receptor type-1) down-regulates EEF1A1 by phosphorylation at Ser300 (EMHHEALsEALPGDN).
  Evidence (PMID 20832312; Homo sapiens): Phosphorylation of eEF1A1 at Ser300 by T_R-I results in inhibition of mRNA translation

PASK (PAS domain-containing serine/threonine-protein kinase) acts, with unknown effect, on EEF1A1 by phosphorylation.
  Evidence (PMID 17595531; Homo sapiens, HeLa cell): Kinase assays, mass spectrometry and site-directed mutagenesis revealed PASKIN auto-phosphorylation as well as eEF1A1 target phosphorylation mainly but not exclusively at Thr432.

PRKCD (Protein kinase C delta type) acts, with unknown effect, on EEF1A1 by phosphorylation at Thr432 (AVRDMRQtVAVGVIK).
  Evidence (PMID 7890750): PKC delta phosphorylates eEF-1 alpha at Thr-431